3 reactions in ModelSEED biochemistry, ordered through shared intermediates.

1. ATP + CoA + Caffeate <=> PPi + AMP + Caffeoyl-CoA
  Caffeate:CoA ligase (AMP-forming), rxn01427; EC 6.2.1.12; dG'0 -1.6 +/- 0.4 kcal/mol (eQuilibrator)
2. Quinate + Caffeoyl-CoA <=> CoA + Chlorogenate
  Caffeoyl-CoA:quinate O-(3,4-dihydroxycinnamoyl)transferase, rxn01429; EC 2.3.1.133, 2.3.1.99, 3.1.2.-
3. Glucarate + Chlorogenate <=> Quinate + 2-O-Caffeoylglucarate
  chlorogenate:D-glucarate 2-O-caffeoyltransferase, rxn02150; EC 2.3.1.98; dG'0 -8.5 +/- 0.8 kcal/mol (eQuilibrator)

These steps belong to the MetaCyc pathway caffeoylglucarate biosynthesis.
Classes: Phenylpropanoid Derivative Biosynthesis; Secondary Metabolite Biosynthesis